delta-cadinene biosynthetic gene cluster (FunBGCs FBGC00719)

Organism: Flammulina velutipes KACC42780

Genes, in cluster order
- fla6 (337 aa, +): terpene synthase Fla6

References: PMID 38606577